MNXR149481: ent-kaur-16-en-19-oate,[reduced NADPH---hemoprotein reductase]:oxygen oxidoreductase (hydroxylating)

Reaction: gibberellin A12 (MNXM496901) + [Oxidized NADPH---hemoprotein reductase] (MNXM729103) + H2O (WATER) = [Reduced NADPH---hemoprotein reductase] (MNXM728239) + (1R,2S,4R,8S,9S,12R)-2-Formyl-4,8-dimethyl-13-methylidenetetracyclo[10.2.1.01,9.03,8]pentadecane-4-carboxylic acid (MNXM729721) + O2 (MNXM735438)
Not balanced or not checked.
Compounds:
- gibberellin A12 (MNXM496901; chebi:58627), C20H26O4, charge -2, SMILES C=C1C[C@]23C[C@H]1CC[C@H]2[C@]1(C)CCC[C@@](C)(C(=O)[O-])[C@H]1[C@@H]3C(=O)[O-]
- [Oxidized NADPH---hemoprotein reductase] (MNXM729103; keggC:C03161)
- H2O (WATER; mnx:WATER), H2O, charge 0, SMILES [H]O[H]
- [Reduced NADPH---hemoprotein reductase] (MNXM728239; keggC:C03024)
- (1R,2S,4R,8S,9S,12R)-2-Formyl-4,8-dimethyl-13-methylidenetetracyclo[10.2.1.01,9.03,8]pentadecane-4-carboxylic acid (MNXM729721; chebi:181385), C20H28O3, charge 0, SMILES C=C1C[C@]23C[C@H]1CC[C@H]2[C@]1(C)CCC[C@@](C)(C(=O)O)C1[C@@H]3C=O
- O2 (MNXM735438; chebi:15379), O2, charge 0, SMILES O=O
EC numbers: 1.14.14.107 (ent-kaurenoic acid monooxygenase)

The same reaction in each source database:
- KEGG R06297 (ent-kaur-16-en-19-oate,[reduced NADPH---hemoprotein reductase]:oxygen oxidoreductase (hydroxylating)): Gibberellin A12 aldehyde + [Reduced NADPH---hemoprotein reductase] + Oxygen <=> Gibberellin A12 + [Oxidized NADPH---hemoprotein reductase] + H2O
